Pathway figure: Protein-protein interaction networks were significantly enriched in the biological pathways including (a) photosynthesis, (b) flavonoid biosynthesis, and (c) MAPK signaling pathway
Paper: Demethylation alters transcriptome profiling of buds and leaves in ‘Kyoho’ grape. Haoran Jia, et al. BMC Plant Biol. 2020;20:544. PMC7716455, F7
Possible Homo sapiens genes, matched automatically to the figure's text: VIT, LOXL1, MEGF8

Caption: The protein-protein interaction networks were significantly enriched in the biological pathways including (a) photosynthesis, (b) flavonoid biosynthesis, and (c) MAPK signaling pathway. The node represents a certain gene, and the number of interacting proteins is displayed in the shades of color and the font size in leaves and buds of ‘Kyoho’ grape after 5-azaC exposure5AL; 5-azaC treated leaves, LCK; leaves control, 5AB; 5-azaC treated buds, BCK, buds control
